Pathway figure: This interconnected mechanistic architecture, ranking each pathway according to its translational relevance, mechanistic depth, and clinical tractability
Paper: Mediterranean Diet as a Therapeutic Strategy for Hypertension and Cardiovascular Health. Situmbeko Liweleya, et al. Int J Hypertens. 2025;2025(NA). PMC12695416, F2
Possible Homo sapiens genes, matched automatically to the figure's text: FFAR2, NOS3, ENO4, GABPA, NFE2L2, ACE, ACE2

Caption: This interconnected mechanistic architecture, ranking each pathway according to its translational relevance, mechanistic depth, and clinical tractability. SCFA–GPR41/GPR43, short-chain fatty acid–G protein–coupled receptor 41 and 43; BP, blood pressure; eNOS, endothelial nitric oxide synthase; NO, nitric oxide; ROS, Nrf2-ARE; nuclear factor erythroid 2–related factor 2-antioxidant response element; ACE, angiotensin-converting enzyme; ACE2, angiotensin-converting enzyme 2; and RAAS, renin–angiotensin–aldosterone system
